Methionine Metabolism in Escherichia coli O139:H28 str. E24377A
Subsystem of iEcE24377_1341, a genome-scale metabolic model of Escherichia coli O139:H28 str. E24377A. It holds 14 reactions and 13 genes.

- S-Adenosyl-L-homocysteine + H2O => Adenine + S-Ribosyl-L-homocysteine in the cytosol. S-adenosylhomocysteine nucleosidase (EC 3.2.2.9), encoded by mtnN [EcE24377A_0164].
- S-Ribosyl-L-homocysteine => 4,5-dihydroxy-2,3-pentanedione + L-Homocysteine in the cytosol. S-ribosylhomocysteine cleavage enzyme (EC 4.4.1.21), encoded by luxS [EcE24377A_2970].
- 4,5-dihydroxy-2,3-pentanedione => (2R,4S)-2-methyl-2,4-dihydroxydihydrofuran-3-one in the cytosol. 4,5-dihydroxy-2,3-pentanedione cyclization (spontaneous), spontaneous (no gene).
- H2O + (2R,4S)-2-methyl-2,4-dihydroxydihydrofuran-3-one => (2R,4S)-2-methyl-2,3,3,4-tetrahydroxytetrahydrofuran in the cytosol. (2R,4S)-2-methyl-2,3,3,4-tetrahydroxytetrahydrofuran synthesis (spontaneous), spontaneous (no gene).
- 4,5-dihydroxy-2,3-pentanedione => H2O + 4-hydroxy-5-methyl-3(2H)-furanone in the cytosol. 4,5-dihydroxy-2,3-pentanedione cyclization (spontaneous), spontaneous (no gene).
- 5-Methyltetrahydrofolate + L-Homocysteine => H+ + L-Methionine + 5,6,7,8-Tetrahydrofolate in the cytosol. Methionine synthase (EC 2.1.1.13), encoded by metH [EcE24377A_4563] or metE [EcE24377A_4350].
- ATP + H2O + L-Methionine => S-Adenosyl-L-methionine + Phosphate + Diphosphate in the cytosol. Methionine adenosyltransferase (EC 2.5.1.6), encoded by metK [EcE24377A_3284].
- Hydrogen peroxide + L-Methionine => H2O + L-Methionine Sulfoxide in the cytosol. Methionine oxidation (spontaneous), spontaneous (no gene).
- L-Methionine Sulfoxide + Reduced thioredoxin => H2O + L-Methionine + Oxidized thioredoxin in the cytosol. L-methionine-S-oxide reductase (EC 1.8.4.14, 1.8.4.13), encoded by (msrA [EcE24377A_4789] and EcE24377A_2869) or (msrA [EcE24377A_4789] and trx [EcE24377A_4292]).
- Hydrogen peroxide + L-Methionine => H2O + L-methionine-R-sulfoxide in the cytosol. Methionine oxidation 2 (spontaneous), spontaneous (no gene).
- L-methionine-R-sulfoxide + Reduced thioredoxin => H2O + L-Methionine + Oxidized thioredoxin in the cytosol. L-methionine-R-sulfoxide reductase (EC 1.8.4.14), encoded by (msrB [EcE24377A_2002] and EcE24377A_2869) or (msrB [EcE24377A_2002] and trx [EcE24377A_4292]).
- L-Homoserine + Succinyl-CoA => Coenzyme A + O-Succinyl-L-homoserine in the cytosol. Homoserine O-succinyltransferase (EC 2.3.1.46), encoded by metA [EcE24377A_4555].
- L-Cysteine + O-Succinyl-L-homoserine => L-Cystathionine + H+ + Succinate in the cytosol. O-succinylhomoserine lyase (L-cysteine) (EC 2.5.1.48), encoded by metB [EcE24377A_4479].
- L-Cystathionine + H2O => L-Homocysteine + Ammonium + Pyruvate in the cytosol. Cystathionine b-lyase (EC 4.4.1.8), encoded by malY [EcE24377A_1830] or metC [EcE24377A_3476].